Lipoprotein biosynthesis (signal peptide cleavage) in Brucella melitensis biotype 2 (strain ATCC 23457)

Class: Protein modification

Member: Lipoprotein signal peptidase, gene lspA (BMEA_A0155), UniProt C0RGK4, EC 3.4.23.36
  Release of signal peptides from bacterial membrane prolipoproteins. Hydrolyzes -Xaa-Yaa-Zaa-|-(S,diacylglyceryl)Cys-, in which Xaa is hydrophobic (preferably Leu), and Yaa (Ala or Ser) and Zaa (Gly or Ala) have small, neutral side chains.
  Location: Cell inner membrane; Multi-pass membrane protein
  Evidence for the pathway: by sequence model
